MNXR160062: O antigen group O:60 flippase

Reaction: Cytoplasmic O antigen group O:60 repeat unit on undecaprenyl diphosphate carrier (MNXM1094399) [side 1] = Cytoplasmic O antigen group O:60 repeat unit on undecaprenyl diphosphate carrier (MNXM1094399) [side 2]
Mass and charge balanced. Transport between compartments.

The same reaction in each source database:
- BiGG OA60F (O antigen group O:60 flippase): Cytoplasmic O antigen group O:60 repeat unit on undecaprenyl diphosphate carrier [periplasm] = Cytoplasmic O antigen group O:60 repeat unit on undecaprenyl diphosphate carrier [cytosol]
